rebaudioside B (cpd35095) in ModelSEED biochemistry

formula C38H59O18, charge -1, mass 804.881; SMILES C=C1C[C@@]23CC[C@H]4[C@@](C)(CCC[C@@]4(C)C(=O)[O-])[C@@H]2CC[C@]1(O[C@@H]1O[C@H](CO)[C@@H](O)[C@H](O[C@@H]2O[C@H](CO)[C@@H](O)[C@H](O)[C@H]2O)[C@H]1O[C@@H]1O[C@H](CO)[C@@H](O)[C@H](O)[C@H]1O)C3; InChIKey DRSKVOAJKLUMCL-MMUIXFKXSA-M

MetaCyc CPD-14507; ChEBI 145013

Formed in:
- UDP-glucose + 13-O-beta-sophorosyl-steviol <=> UDP + H+ + rebaudioside B (rxn42126)
Consumed in:
- UDP-glucose + rebaudioside B <=> UDP + 19-O-beta-glucopyranosyl-13-O-(beta-glucopyranosyl(1-2)-beta-glucopyranosyl(1-3))-beta-glucopyranosyl-13-hydroxykaur-16-en-19-oic acid (rxn44767)